Organism: Rickettsia prowazekii (strain Madrid E)

Member: Aconitate hydratase A, gene acnA (RP799), UniProt Q9ZCF4, EC 4.2.1.3, 4.2.1.99
  citrate = D-threo-isocitrate [RHEA:10336]
  (2S,3R)-3-hydroxybutane-1,2,3-tricarboxylate = 2-methyl-cis-aconitate + H2O [RHEA:17941]
  Cofactors: [4Fe-4S] cluster
  Evidence for the pathway: by similarity

Pathway: propanoate degradation (organic acid metabolism) in Rickettsia prowazekii (strain Madrid E).
